DVU0525 regulon
Desulfovibrio vulgaris str. Miyazaki F, RegPrecise 3

Biological process: Multidrug resistance
Regulator family: MarR
Regulator locus tag: DvMF_1429
Regulog: DVU0525 - Desulfovibrionales
Regulator type: Transcription factor
Size: 2 genes in 1 operons
Method: comparative genomics reconstruction; positions are relative to the first gene's start codon

Regulated operons:
- DvMF_1429-DVU0526. Sites: TGTTGCCCTCTCAACA at -45 (score 5); AGTTGCAAAGGCAACA at -30 (score 5.2). Genes: DvMF_1429: Transcriptional regulator, MarR family; DVU0526 (DvMF_1430): Efflux pump involved in antibiotic resistance, MFS family.
